Candidate Homo sapiens genes, from OCR of the figure and alias matching: SI, F2, ENG, DKK4, PIM1, MYB, CDK2, NDUFA13, FOXO1, FURIN, CTSH, CCND1, CTNNB1, SAI1, MICE
Candidate Mus musculus genes, from OCR of the figure and alias matching: F2, Eng, Dkk4, Myb, Cdk2, Foxo1, Furin, Ctsh, Mmp2, Ccnd1, Ctnnb1

Caption: The actions of thyroid hormones (THs) and their corresponding receptors. (A) Genomic actions of the TH/thyroid hormone receptor (TR). In the absence or presence of TH, TR/retinoid X receptor (RXR) heterodimers bind to thyroid hormone response elements (TREs). Unliganded TRs associate with corepressors that repress gene transcription. Binding of T3 causes corepressor release, coactivator recruitment, and transcriptional activation. (B) Non-genomic actions of the TH. (a) The TH interacts with the integrin receptor and activates extracellular signal-regulated kinase (ERK)/phospholipase C (PLC)/protein kinase Cα (PKCα) cascade, which upregulates cell proliferation. U-87 MG cells, glioma cells; CV-1 cells, fibroblast cell lines that lacks functional TRs; HUVEC cells, endothelial cells; HepG2 cells, hepatoma cell line. (b) The T3 interacts with the αvβ3 and enhances the phosphatidylinositol 3-kinase (PI3K) pathway, leading to direct trafficking of TRα1 from the cytoplasm to the nucleus and promotes hypoxia-inducible factor-1α (HIF-1α) expression. (c) In the cytoplasm, the liganded TRβ1 associates with the PI3K regulatory subunit, p85α, and activates Akt/mammalian target of rapamycin (mTOR) axis. Consequently, these events regulate gene expression, including HIF1α and glycolytic genes. (d) T3 interacts with plasma membrane-associated truncated TRα1 and induces the NO-cGMP-PKGII cascade. Subsequently, this cascade initiates Src/MEK/ERK/PI3K/Akt signaling, which results in induced cell proliferation and survival. The cell lines used in each pathway were shown. The schematic diagram summarizes the findings mentioned in the text including the types of cell lines and animal models. (C) TH/TR-mediated cell growth and cell cycle progression via specific signaling pathway are shown. OXPHOS, oxidative phosphorylation; PPP, pentose phosphate pathway. (D) TH/TR-mediated cell metastasis, angiogenesis, self-renewal ability, and drug resistance via specific signaling pathway are shown. (E) TH/TR-mediated tumor growth and tumor metastasis in murine model are shown. Euthyroid, control; hypothyroid, low T3 levels; hyperthyroid, high T3 levels. For a detailed description, please see in the corresponding section.
Paper: Thyroid Hormone in Hepatocellular Carcinoma: Cancer Risk, Growth Regulation, and Anticancer Drug Resistance. Yang-Hsiang Lin, et al. Front Med (Lausanne). 2020;7:174. PMC7258858, F1
Pathway figure: Actions of thyroid hormones (THs) and their corresponding receptors
